Reaction: NADH (MNXM10) + H(+) (MNXM1) + alpha-D-tagatopyranose 1-phosphate (MNXM731056) = galactitol 1-phosphate (MNXM731248) + NAD(+) (MNXM8)
Mass and charge balanced.
Compounds:
- NADH (MNXM10; chebi:57945), C21H27N7O14P2, charge -2, SMILES NC(=O)C1=CN([C@@H]2O[C@H](COP(=O)([O-])OP(=O)([O-])OC[C@H]3O[C@@H](N4C=NC5=C4N=CN=C5N)[C@H](O)[C@@H]3O)[C@@H](O)[C@H]2O)C=CC1
- H(+) (MNXM1; mnx:PROTON), H, charge 1, SMILES [H+]
- alpha-D-tagatopyranose 1-phosphate (MNXM731056; chebi:184379), C6H11O9P, charge -2, SMILES O=P([O-])([O-])OC[C@]1(O)OC[C@@H](O)[C@H](O)[C@@H]1O
- galactitol 1-phosphate (MNXM731248; chebi:60083), C6H13O9P, charge -2, SMILES O=P([O-])([O-])OC[C@H](O)[C@@H](O)[C@@H](O)[C@H](O)CO
- NAD(+) (MNXM8; chebi:57540), C21H26N7O14P2, charge -1, SMILES NC(=O)C1=CC=C[N+]([C@@H]2O[C@H](COP(=O)([O-])OP(=O)([O-])OC[C@H]3O[C@@H](N4C=NC5=C4N=CN=C5N)[C@H](O)[C@@H]3O)[C@@H](O)[C@H]2O)=C1

The same reaction in each source database:
- BiGG: H+ + Nicotinamide adenine dinucleotide - reduced + D-Tagatose 6-phosphate = Galactitol 1-phosphate + Nicotinamide adenine dinucleotide

Names: Galactitol-1-phosphate dehydrogenase; galactitol-1-phosphate 5-dehydrogenase
EC numbers: 1.1.1.251 (galactitol-1-phosphate 5-dehydrogenase); 1.1.1.M6
Source identifiers: BiGG GLTPD
MetaNetX MNXR145064
